NGF: innate immunity interactions
Curated in InnateDB. Organism: Homo sapiens.

A2M interacts with NGF (physical association). comigration in non denaturing gel electrophoresis, PMID 9780213